Organism: Rubrobacter xylanophilus (strain DSM 9941 / JCM 11954 / NBRC 16129 / PRD-1)

Member: Bifunctional protein GlmU, gene glmU (Rxyl_0894), UniProt Q1AXL7, EC 2.7.7.23, 2.3.1.157
  alpha-D-glucosamine 1-phosphate + acetyl-CoA = N-acetyl-alpha-D-glucosamine 1-phosphate + CoA + H(+) [RHEA:13725]
  N-acetyl-alpha-D-glucosamine 1-phosphate + UTP + H(+) = UDP-N-acetyl-alpha-D-glucosamine + diphosphate [RHEA:13509]
  Cofactors: Mg(2+)
  Location: Cytoplasm
  Evidence for the pathway: by sequence model

Pathway: LPS lipid A biosynthesis (bacterial outer membrane biogenesis) in Rubrobacter xylanophilus (strain DSM 9941 / JCM 11954 / NBRC 16129 / PRD-1).
